Pathway figure: 13-Gene Metabolic Prognostic Signature Is Associated With Clinical and Immune Features in Stomach Adenocarcinoma
Paper: A 13-Gene Metabolic Prognostic Signature Is Associated With Clinical and Immune Features in Stomach Adenocarcinoma. Zaisheng Ye, et al. Front Oncol. 2021;11:612952. PMC8256842, F8
Candidate Homo sapiens genes, from OCR of the figure and alias matching: SHE, CGA, MAG, LIF, INS, SON

Caption: The significant immune-related pathways of differentially expressed immune-related genes (DEIRGs) in stomach adenocarcinoma (STAD). (A) DEIRGs significantly enriched in cytokine-cytokine receptor interaction pathway. (B) DEIRGs significantly enriched in TGF-β signaling pathway. (C) DEIRGs significantly enriched in ErbB signaling pathway.
